Ortholog: Ras-related protein Rab-40
KEGG ortholog K07928
Symbol: RAB40

[Functional classification]
  KEGG Orthology (KO) > Brite Hierarchies > Protein families: genetic information processing > Ubiquitin system
  KEGG Orthology (KO) > Brite Hierarchies > Protein families: signaling and cellular processes > GTP-binding proteins
  Ubiquitin system > Ubiquitin ligases (E3) > Multi subunit type E3 > Cul5 complex > Target recognizing subunit
  GTP-binding proteins > Small (monomeric) G-proteins > Rab Family > Rab40

[Genes in model organisms]
  Homo sapiens (human): RAB40B, RAB40A, RAB40AL, RAB40C
  Mus musculus (house mouse): Rab40b, Rab40c
  Drosophila melanogaster (fruit fly): Rab40
  Rattus norvegicus (rat): Rab40b, Rab40c
  Danio rerio (zebrafish): rab40b, rab40c

[References]
  Kamura T et al. VHL-box and SOCS-box domains determine binding specificity for Cul2-Rbx1 and Cul5-Rbx2 modules of ubiquitin ligases. Genes Dev 18:3055-65 (2004) doi:10.1101/gad.1252404
